Pathway design
Expanding metabolism for biosynthesis of nonnatural alcohols. Kechun Zhang, et al. Proc Natl Acad Sci U S A. 2008 Dec 30;105(52):20653-20658. PMC2634914, Fig. 1

Pathway design. (A) Conversion of 2-keto acids to alcohols by a broad-substrate range 2-keto-acid decarboxylase (KIVD) and an alcohol dehydrogenase (ADH6). (B) Schematic representation of the biosynthetic pathway of 3-methyl-1-pentanol. The engineered nonnatural metabolic pathway is shaded in lavender. Similar to 2-ketoisovalerate, 2-keto-3-methylvalerate can have one more carbon added to its side chain by the leucine biosynthesis enzymes. (C) Synthetic operons for gene expression. Overexpression of ThrABC, TdcB and IlvGMCD drives the carbon flux toward 2-keto-3-methylvalerate.

Possible Homo sapiens genes, matched automatically to the figure's text: ADH6, C5, THRA, C6, C3, THRB
